alpha-pinene (part 12 of 25)
Homo sapiens, Comparative Toxicogenomics Database, MeSH C005451

- [Acrolein co-treated with methacrylaldehyde co-treated with alpha-pinene co-treated with Ozone] results in increased oxidation of LGALSL mRNA (PMID 32699268)
- [Air Pollutants results in increased abundance of [Acrolein co-treated with methacrylaldehyde co-treated with alpha-pinene co-treated with Ozone]] which results in increased oxidation of LGALSL mRNA (PMID 32699268)
- [Acrolein co-treated with methacrylaldehyde co-treated with alpha-pinene co-treated with Ozone] results in increased oxidation of LGMN mRNA (PMID 32699268)
- [Air Pollutants results in increased abundance of [Acrolein co-treated with methacrylaldehyde co-treated with alpha-pinene co-treated with Ozone]] which results in increased oxidation of LGMN mRNA (PMID 32699268)
- [Acrolein co-treated with methacrylaldehyde co-treated with alpha-pinene co-treated with Ozone] results in increased oxidation of LGR4 mRNA (PMID 32699268)
- [Air Pollutants results in increased abundance of [Acrolein co-treated with methacrylaldehyde co-treated with alpha-pinene co-treated with Ozone]] which results in increased oxidation of LGR4 mRNA (PMID 32699268)
- [Acrolein co-treated with methacrylaldehyde co-treated with alpha-pinene co-treated with Ozone] results in decreased expression of LIF mRNA (PMID 32699268)
- [Air Pollutants results in increased abundance of [Acrolein co-treated with methacrylaldehyde co-treated with alpha-pinene co-treated with Ozone]] which results in decreased expression of LIF mRNA (PMID 32699268)
- [Acrolein co-treated with methacrylaldehyde co-treated with alpha-pinene co-treated with Ozone] results in decreased expression of LIFR mRNA (PMID 32699268)
- [Air Pollutants results in increased abundance of [Acrolein co-treated with methacrylaldehyde co-treated with alpha-pinene co-treated with Ozone]] which results in decreased expression of LIFR mRNA (PMID 32699268)
- [Acrolein co-treated with methacrylaldehyde co-treated with alpha-pinene co-treated with Ozone] results in increased oxidation of LIG1 mRNA (PMID 32699268)
- [Air Pollutants results in increased abundance of [Acrolein co-treated with methacrylaldehyde co-treated with alpha-pinene co-treated with Ozone]] which results in increased oxidation of LIG1 mRNA (PMID 32699268)
- [Acrolein co-treated with methacrylaldehyde co-treated with alpha-pinene co-treated with Ozone] results in decreased expression of LIG4 mRNA (PMID 32699268)
- [Air Pollutants results in increased abundance of [Acrolein co-treated with methacrylaldehyde co-treated with alpha-pinene co-treated with Ozone]] which results in decreased expression of LIG4 mRNA (PMID 32699268)
- [Acrolein co-treated with methacrylaldehyde co-treated with alpha-pinene co-treated with Ozone] results in increased oxidation of LIMA1 mRNA (PMID 32699268)
- [Air Pollutants results in increased abundance of [Acrolein co-treated with methacrylaldehyde co-treated with alpha-pinene co-treated with Ozone]] which results in increased oxidation of LIMA1 mRNA (PMID 32699268)
- [Acrolein co-treated with methacrylaldehyde co-treated with alpha-pinene co-treated with Ozone] results in increased oxidation of LIMCH1 mRNA (PMID 32699268)
- [Air Pollutants results in increased abundance of [Acrolein co-treated with methacrylaldehyde co-treated with alpha-pinene co-treated with Ozone]] which results in increased oxidation of LIMCH1 mRNA (PMID 32699268)
- [Acrolein co-treated with methacrylaldehyde co-treated with alpha-pinene co-treated with Ozone] results in increased expression of LIN54 mRNA (PMID 32699268)
- [Air Pollutants results in increased abundance of [Acrolein co-treated with methacrylaldehyde co-treated with alpha-pinene co-treated with Ozone]] which results in increased expression of LIN54 mRNA (PMID 32699268)
- [Acrolein co-treated with methacrylaldehyde co-treated with alpha-pinene co-treated with Ozone] results in decreased expression of LINC00472 mRNA (PMID 32699268)
- [Air Pollutants results in increased abundance of [Acrolein co-treated with methacrylaldehyde co-treated with alpha-pinene co-treated with Ozone]] which results in decreased expression of LINC00472 mRNA (PMID 32699268)
- [Acrolein co-treated with methacrylaldehyde co-treated with alpha-pinene co-treated with Ozone] results in increased expression of LINC01278 mRNA (PMID 32699268)
- [Air Pollutants results in increased abundance of [Acrolein co-treated with methacrylaldehyde co-treated with alpha-pinene co-treated with Ozone]] which results in increased expression of LINC01278 mRNA (PMID 32699268)
- [Acrolein co-treated with methacrylaldehyde co-treated with alpha-pinene co-treated with Ozone] results in increased expression of LINC-PINT mRNA (PMID 32699268)
- [Air Pollutants results in increased abundance of [Acrolein co-treated with methacrylaldehyde co-treated with alpha-pinene co-treated with Ozone]] which results in increased expression of LINC-PINT mRNA (PMID 32699268)
- [Acrolein co-treated with methacrylaldehyde co-treated with alpha-pinene co-treated with Ozone] results in increased oxidation of LMAN2L mRNA (PMID 32699268)
- [Air Pollutants results in increased abundance of [Acrolein co-treated with methacrylaldehyde co-treated with alpha-pinene co-treated with Ozone]] which results in increased oxidation of LMAN2L mRNA (PMID 32699268)
- [Acrolein co-treated with methacrylaldehyde co-treated with alpha-pinene co-treated with Ozone] results in decreased expression of and results in increased oxidation of LMNA mRNA (PMID 32699268)
- [Air Pollutants results in increased abundance of [Acrolein co-treated with methacrylaldehyde co-treated with alpha-pinene co-treated with Ozone]] which results in decreased expression of and results in increased oxidation of LMNA mRNA (PMID 32699268)
- [Acrolein co-treated with methacrylaldehyde co-treated with alpha-pinene co-treated with Ozone] results in increased oxidation of LMNB1 mRNA (PMID 32699268)
- [Air Pollutants results in increased abundance of [Acrolein co-treated with methacrylaldehyde co-treated with alpha-pinene co-treated with Ozone]] which results in increased oxidation of LMNB1 mRNA (PMID 32699268)
- [Acrolein co-treated with methacrylaldehyde co-treated with alpha-pinene co-treated with Ozone] results in increased oxidation of LMO7 mRNA (PMID 32699268)
- [Air Pollutants results in increased abundance of [Acrolein co-treated with methacrylaldehyde co-treated with alpha-pinene co-treated with Ozone]] which results in increased oxidation of LMO7 mRNA (PMID 32699268)
- [Acrolein co-treated with methacrylaldehyde co-treated with alpha-pinene co-treated with Ozone] results in decreased expression of LNPEP mRNA (PMID 32699268)
- [Air Pollutants results in increased abundance of [Acrolein co-treated with methacrylaldehyde co-treated with alpha-pinene co-treated with Ozone]] which results in decreased expression of LNPEP mRNA (PMID 32699268)
- [Acrolein co-treated with methacrylaldehyde co-treated with alpha-pinene co-treated with Ozone] results in increased oxidation of LPCAT1 mRNA (PMID 32699268)
- [Air Pollutants results in increased abundance of [Acrolein co-treated with methacrylaldehyde co-treated with alpha-pinene co-treated with Ozone]] which results in increased oxidation of LPCAT1 mRNA (PMID 32699268)
- [Acrolein co-treated with methacrylaldehyde co-treated with alpha-pinene co-treated with Ozone] affects the expression of and affects the oxidation of LRBA mRNA (PMID 32699268)
- [Air Pollutants results in increased abundance of [Acrolein co-treated with methacrylaldehyde co-treated with alpha-pinene co-treated with Ozone]] which affects the expression of and affects the oxidation of LRBA mRNA (PMID 32699268)
- [Acrolein co-treated with methacrylaldehyde co-treated with alpha-pinene co-treated with Ozone] results in increased expression of LRPPRC mRNA (PMID 32699268)
- [Air Pollutants results in increased abundance of [Acrolein co-treated with methacrylaldehyde co-treated with alpha-pinene co-treated with Ozone]] which results in increased expression of LRPPRC mRNA (PMID 32699268)
- [Acrolein co-treated with methacrylaldehyde co-treated with alpha-pinene co-treated with Ozone] results in increased oxidation of LRRC41 mRNA (PMID 32699268)
- [Air Pollutants results in increased abundance of [Acrolein co-treated with methacrylaldehyde co-treated with alpha-pinene co-treated with Ozone]] which results in increased oxidation of LRRC41 mRNA (PMID 32699268)
- [Acrolein co-treated with methacrylaldehyde co-treated with alpha-pinene co-treated with Ozone] results in decreased expression of LRRC58 mRNA (PMID 32699268)
- [Air Pollutants results in increased abundance of [Acrolein co-treated with methacrylaldehyde co-treated with alpha-pinene co-treated with Ozone]] which results in decreased expression of LRRC58 mRNA (PMID 32699268)
- [Acrolein co-treated with methacrylaldehyde co-treated with alpha-pinene co-treated with Ozone] results in decreased expression of LRRC8B mRNA (PMID 32699268)
- [Air Pollutants results in increased abundance of [Acrolein co-treated with methacrylaldehyde co-treated with alpha-pinene co-treated with Ozone]] which results in decreased expression of LRRC8B mRNA (PMID 32699268)
- [Acrolein co-treated with methacrylaldehyde co-treated with alpha-pinene co-treated with Ozone] results in decreased expression of LRRFIP1 mRNA (PMID 32699268)
- [Air Pollutants results in increased abundance of [Acrolein co-treated with methacrylaldehyde co-treated with alpha-pinene co-treated with Ozone]] which results in decreased expression of LRRFIP1 mRNA (PMID 32699268)
- [Acrolein co-treated with methacrylaldehyde co-treated with alpha-pinene co-treated with Ozone] results in increased expression of LRTOMT mRNA (PMID 32699268)
- [Air Pollutants results in increased abundance of [Acrolein co-treated with methacrylaldehyde co-treated with alpha-pinene co-treated with Ozone]] which results in increased expression of LRTOMT mRNA (PMID 32699268)
- [Acrolein co-treated with methacrylaldehyde co-treated with alpha-pinene co-treated with Ozone] results in increased oxidation of LSG1 mRNA (PMID 32699268)
- [Air Pollutants results in increased abundance of [Acrolein co-treated with methacrylaldehyde co-treated with alpha-pinene co-treated with Ozone]] which results in increased oxidation of LSG1 mRNA (PMID 32699268)
- [Acrolein co-treated with methacrylaldehyde co-treated with alpha-pinene co-treated with Ozone] results in increased oxidation of LSM1 mRNA (PMID 32699268)
- [Air Pollutants results in increased abundance of [Acrolein co-treated with methacrylaldehyde co-treated with alpha-pinene co-treated with Ozone]] which results in increased oxidation of LSM1 mRNA (PMID 32699268)
- [Acrolein co-treated with methacrylaldehyde co-treated with alpha-pinene co-treated with Ozone] results in increased oxidation of LSM12 mRNA (PMID 32699268)
- [Air Pollutants results in increased abundance of [Acrolein co-treated with methacrylaldehyde co-treated with alpha-pinene co-treated with Ozone]] which results in increased oxidation of LSM12 mRNA (PMID 32699268)
- [Acrolein co-treated with methacrylaldehyde co-treated with alpha-pinene co-treated with Ozone] results in increased oxidation of LTA4H mRNA (PMID 32699268)
- [Air Pollutants results in increased abundance of [Acrolein co-treated with methacrylaldehyde co-treated with alpha-pinene co-treated with Ozone]] which results in increased oxidation of LTA4H mRNA (PMID 32699268)
- [Acrolein co-treated with methacrylaldehyde co-treated with alpha-pinene co-treated with Ozone] results in increased oxidation of LUC7L mRNA (PMID 32699268)
- [Air Pollutants results in increased abundance of [Acrolein co-treated with methacrylaldehyde co-treated with alpha-pinene co-treated with Ozone]] which results in increased oxidation of LUC7L mRNA (PMID 32699268)
- [Acrolein co-treated with methacrylaldehyde co-treated with alpha-pinene co-treated with Ozone] results in decreased expression of LUC7L3 mRNA (PMID 32699268)
- [Air Pollutants results in increased abundance of [Acrolein co-treated with methacrylaldehyde co-treated with alpha-pinene co-treated with Ozone]] which results in decreased expression of LUC7L3 mRNA (PMID 32699268)
- [Acrolein co-treated with methacrylaldehyde co-treated with alpha-pinene co-treated with Ozone] results in decreased expression of LYPLA1 mRNA (PMID 32699268)
- [Air Pollutants results in increased abundance of [Acrolein co-treated with methacrylaldehyde co-treated with alpha-pinene co-treated with Ozone]] which results in decreased expression of LYPLA1 mRNA (PMID 32699268)
- [Acrolein co-treated with methacrylaldehyde co-treated with alpha-pinene co-treated with Ozone] results in decreased expression of and results in increased oxidation of MACF1 mRNA (PMID 32699268)
- [Air Pollutants results in increased abundance of [Acrolein co-treated with methacrylaldehyde co-treated with alpha-pinene co-treated with Ozone]] which results in decreased expression of and results in increased oxidation of MACF1 mRNA (PMID 32699268)
- [Acrolein co-treated with methacrylaldehyde co-treated with alpha-pinene co-treated with Ozone] results in increased oxidation of MAD1L1 mRNA (PMID 32699268)
- [Air Pollutants results in increased abundance of [Acrolein co-treated with methacrylaldehyde co-treated with alpha-pinene co-treated with Ozone]] which results in increased oxidation of MAD1L1 mRNA (PMID 32699268)
- [Acrolein co-treated with methacrylaldehyde co-treated with alpha-pinene co-treated with Ozone] results in increased oxidation of MADD mRNA (PMID 32699268)
- [Air Pollutants results in increased abundance of [Acrolein co-treated with methacrylaldehyde co-treated with alpha-pinene co-treated with Ozone]] which results in increased oxidation of MADD mRNA (PMID 32699268)
- [Acrolein co-treated with methacrylaldehyde co-treated with alpha-pinene co-treated with Ozone] results in increased oxidation of MAF1 mRNA (PMID 32699268)
- [Air Pollutants results in increased abundance of [Acrolein co-treated with methacrylaldehyde co-treated with alpha-pinene co-treated with Ozone]] which results in increased oxidation of MAF1 mRNA (PMID 32699268)
- [Acrolein co-treated with methacrylaldehyde co-treated with alpha-pinene co-treated with Ozone] results in decreased expression of MAFG mRNA (PMID 32699268)
- [Air Pollutants results in increased abundance of [Acrolein co-treated with methacrylaldehyde co-treated with alpha-pinene co-treated with Ozone]] which results in decreased expression of MAFG mRNA (PMID 32699268)
- [Acrolein co-treated with methacrylaldehyde co-treated with alpha-pinene co-treated with Ozone] results in increased oxidation of MAFK mRNA (PMID 32699268)
- [Air Pollutants results in increased abundance of [Acrolein co-treated with methacrylaldehyde co-treated with alpha-pinene co-treated with Ozone]] which results in increased oxidation of MAFK mRNA (PMID 32699268)
- [Acrolein co-treated with methacrylaldehyde co-treated with alpha-pinene co-treated with Ozone] results in increased oxidation of MAIP1 mRNA (PMID 32699268)
- [Air Pollutants results in increased abundance of [Acrolein co-treated with methacrylaldehyde co-treated with alpha-pinene co-treated with Ozone]] which results in increased oxidation of MAIP1 mRNA (PMID 32699268)
- [Acrolein co-treated with methacrylaldehyde co-treated with alpha-pinene co-treated with Ozone] results in increased oxidation of MALT1 mRNA (PMID 32699268)
- [Air Pollutants results in increased abundance of [Acrolein co-treated with methacrylaldehyde co-treated with alpha-pinene co-treated with Ozone]] which results in increased oxidation of MALT1 mRNA (PMID 32699268)
- [Acrolein co-treated with methacrylaldehyde co-treated with alpha-pinene co-treated with Ozone] results in increased oxidation of MAN1A2 mRNA (PMID 32699268)
- [Air Pollutants results in increased abundance of [Acrolein co-treated with methacrylaldehyde co-treated with alpha-pinene co-treated with Ozone]] which results in increased oxidation of MAN1A2 mRNA (PMID 32699268)
- [Acrolein co-treated with methacrylaldehyde co-treated with alpha-pinene co-treated with Ozone] results in increased oxidation of MAN2C1 mRNA (PMID 32699268)
- [Air Pollutants results in increased abundance of [Acrolein co-treated with methacrylaldehyde co-treated with alpha-pinene co-treated with Ozone]] which results in increased oxidation of MAN2C1 mRNA (PMID 32699268)
- [Acrolein co-treated with methacrylaldehyde co-treated with alpha-pinene co-treated with Ozone] results in increased oxidation of MAP2K1 mRNA (PMID 32699268)
- [Air Pollutants results in increased abundance of [Acrolein co-treated with methacrylaldehyde co-treated with alpha-pinene co-treated with Ozone]] which results in increased oxidation of MAP2K1 mRNA (PMID 32699268)
- [Acrolein co-treated with methacrylaldehyde co-treated with alpha-pinene co-treated with Ozone] results in decreased expression of and results in increased oxidation of MAP3K11 mRNA (PMID 32699268)
- [Air Pollutants results in increased abundance of [Acrolein co-treated with methacrylaldehyde co-treated with alpha-pinene co-treated with Ozone]] which results in decreased expression of and results in increased oxidation of MAP3K11 mRNA (PMID 32699268)
- [Acrolein co-treated with methacrylaldehyde co-treated with alpha-pinene co-treated with Ozone] results in increased expression of MAP3K20 mRNA (PMID 32699268)
- [Air Pollutants results in increased abundance of [Acrolein co-treated with methacrylaldehyde co-treated with alpha-pinene co-treated with Ozone]] which results in increased expression of MAP3K20 mRNA (PMID 32699268)
- [Acrolein co-treated with methacrylaldehyde co-treated with alpha-pinene co-treated with Ozone] results in decreased expression of MAP3K7CL mRNA (PMID 32699268)
- [Air Pollutants results in increased abundance of [Acrolein co-treated with methacrylaldehyde co-treated with alpha-pinene co-treated with Ozone]] which results in decreased expression of MAP3K7CL mRNA (PMID 32699268)
- [Acrolein co-treated with methacrylaldehyde co-treated with alpha-pinene co-treated with Ozone] results in increased expression of MAP4K4 mRNA (PMID 32699268)
- [Air Pollutants results in increased abundance of [Acrolein co-treated with methacrylaldehyde co-treated with alpha-pinene co-treated with Ozone]] which results in increased expression of MAP4K4 mRNA (PMID 32699268)
- [Acrolein co-treated with methacrylaldehyde co-treated with alpha-pinene co-treated with Ozone] results in increased oxidation of MAP7 mRNA (PMID 32699268)
- [Air Pollutants results in increased abundance of [Acrolein co-treated with methacrylaldehyde co-treated with alpha-pinene co-treated with Ozone]] which results in increased oxidation of MAP7 mRNA (PMID 32699268)
- [Acrolein co-treated with methacrylaldehyde co-treated with alpha-pinene co-treated with Ozone] results in decreased expression of MAPK11 mRNA (PMID 32699268)
- [Air Pollutants results in increased abundance of [Acrolein co-treated with methacrylaldehyde co-treated with alpha-pinene co-treated with Ozone]] which results in decreased expression of MAPK11 mRNA (PMID 32699268)
- [Acrolein co-treated with methacrylaldehyde co-treated with alpha-pinene co-treated with Ozone] results in decreased expression of MAPKAPK3 mRNA (PMID 32699268)
- [Air Pollutants results in increased abundance of [Acrolein co-treated with methacrylaldehyde co-treated with alpha-pinene co-treated with Ozone]] which results in decreased expression of MAPKAPK3 mRNA (PMID 32699268)
- [Acrolein co-treated with methacrylaldehyde co-treated with alpha-pinene co-treated with Ozone] results in increased oxidation of MARK3 mRNA (PMID 32699268)
- [Air Pollutants results in increased abundance of [Acrolein co-treated with methacrylaldehyde co-treated with alpha-pinene co-treated with Ozone]] which results in increased oxidation of MARK3 mRNA (PMID 32699268)
- [Acrolein co-treated with methacrylaldehyde co-treated with alpha-pinene co-treated with Ozone] results in increased oxidation of MAT2B mRNA (PMID 32699268)
- [Air Pollutants results in increased abundance of [Acrolein co-treated with methacrylaldehyde co-treated with alpha-pinene co-treated with Ozone]] which results in increased oxidation of MAT2B mRNA (PMID 32699268)
- [Acrolein co-treated with methacrylaldehyde co-treated with alpha-pinene co-treated with Ozone] results in increased oxidation of MATR3 mRNA (PMID 32699268)
- [Air Pollutants results in increased abundance of [Acrolein co-treated with methacrylaldehyde co-treated with alpha-pinene co-treated with Ozone]] which results in increased oxidation of MATR3 mRNA (PMID 32699268)
- [Acrolein co-treated with methacrylaldehyde co-treated with alpha-pinene co-treated with Ozone] results in increased expression of and results in increased oxidation of MBD1 mRNA (PMID 32699268)
- [Air Pollutants results in increased abundance of [Acrolein co-treated with methacrylaldehyde co-treated with alpha-pinene co-treated with Ozone]] which results in increased expression of and results in increased oxidation of MBD1 mRNA (PMID 32699268)
- [Acrolein co-treated with methacrylaldehyde co-treated with alpha-pinene co-treated with Ozone] results in increased expression of MBD2 mRNA (PMID 32699268)
- [Air Pollutants results in increased abundance of [Acrolein co-treated with methacrylaldehyde co-treated with alpha-pinene co-treated with Ozone]] which results in increased expression of MBD2 mRNA (PMID 32699268)
- [Acrolein co-treated with methacrylaldehyde co-treated with alpha-pinene co-treated with Ozone] results in decreased expression of and results in increased oxidation of MBNL1 mRNA (PMID 32699268)
- [Air Pollutants results in increased abundance of [Acrolein co-treated with methacrylaldehyde co-treated with alpha-pinene co-treated with Ozone]] which results in decreased expression of and results in increased oxidation of MBNL1 mRNA (PMID 32699268)
- [Acrolein co-treated with methacrylaldehyde co-treated with alpha-pinene co-treated with Ozone] results in increased oxidation of MBP mRNA (PMID 32699268)
- [Air Pollutants results in increased abundance of [Acrolein co-treated with methacrylaldehyde co-treated with alpha-pinene co-treated with Ozone]] which results in increased oxidation of MBP mRNA (PMID 32699268)
- [Acrolein co-treated with methacrylaldehyde co-treated with alpha-pinene co-treated with Ozone] results in decreased expression of and results in increased oxidation of MCFD2 mRNA (PMID 32699268)
- [Air Pollutants results in increased abundance of [Acrolein co-treated with methacrylaldehyde co-treated with alpha-pinene co-treated with Ozone]] which results in decreased expression of and results in increased oxidation of MCFD2 mRNA (PMID 32699268)
- [Acrolein co-treated with methacrylaldehyde co-treated with alpha-pinene co-treated with Ozone] results in increased oxidation of MCM2 mRNA (PMID 32699268)
- [Air Pollutants results in increased abundance of [Acrolein co-treated with methacrylaldehyde co-treated with alpha-pinene co-treated with Ozone]] which results in increased oxidation of MCM2 mRNA (PMID 32699268)
- [Acrolein co-treated with methacrylaldehyde co-treated with alpha-pinene co-treated with Ozone] results in increased oxidation of MCM5 mRNA (PMID 32699268)
- [Air Pollutants results in increased abundance of [Acrolein co-treated with methacrylaldehyde co-treated with alpha-pinene co-treated with Ozone]] which results in increased oxidation of MCM5 mRNA (PMID 32699268)
- [Acrolein co-treated with methacrylaldehyde co-treated with alpha-pinene co-treated with Ozone] results in increased oxidation of MCM6 mRNA (PMID 32699268)
- [Air Pollutants results in increased abundance of [Acrolein co-treated with methacrylaldehyde co-treated with alpha-pinene co-treated with Ozone]] which results in increased oxidation of MCM6 mRNA (PMID 32699268)
- [Acrolein co-treated with methacrylaldehyde co-treated with alpha-pinene co-treated with Ozone] results in increased oxidation of MCU mRNA (PMID 32699268)
- [Air Pollutants results in increased abundance of [Acrolein co-treated with methacrylaldehyde co-treated with alpha-pinene co-treated with Ozone]] which results in increased oxidation of MCU mRNA (PMID 32699268)
- [Acrolein co-treated with methacrylaldehyde co-treated with alpha-pinene co-treated with Ozone] affects the expression of MDM4 mRNA (PMID 32699268)
- [Air Pollutants results in increased abundance of [Acrolein co-treated with methacrylaldehyde co-treated with alpha-pinene co-treated with Ozone]] which affects the expression of MDM4 mRNA (PMID 32699268)
- [Acrolein co-treated with methacrylaldehyde co-treated with alpha-pinene co-treated with Ozone] results in decreased expression of and results in increased oxidation of MDN1 mRNA (PMID 32699268)
- [Air Pollutants results in increased abundance of [Acrolein co-treated with methacrylaldehyde co-treated with alpha-pinene co-treated with Ozone]] which results in decreased expression of and results in increased oxidation of MDN1 mRNA (PMID 32699268)
- [Acrolein co-treated with methacrylaldehyde co-treated with alpha-pinene co-treated with Ozone] results in increased expression of ME2 mRNA (PMID 32699268)
- [Air Pollutants results in increased abundance of [Acrolein co-treated with methacrylaldehyde co-treated with alpha-pinene co-treated with Ozone]] which results in increased expression of ME2 mRNA (PMID 32699268)
- [Acrolein co-treated with methacrylaldehyde co-treated with alpha-pinene co-treated with Ozone] results in increased oxidation of MEA1 mRNA (PMID 32699268)
- [Air Pollutants results in increased abundance of [Acrolein co-treated with methacrylaldehyde co-treated with alpha-pinene co-treated with Ozone]] which results in increased oxidation of MEA1 mRNA (PMID 32699268)
- [Acrolein co-treated with methacrylaldehyde co-treated with alpha-pinene co-treated with Ozone] results in decreased expression of and results in increased oxidation of MECP2 mRNA (PMID 32699268)
- [Air Pollutants results in increased abundance of [Acrolein co-treated with methacrylaldehyde co-treated with alpha-pinene co-treated with Ozone]] which results in decreased expression of and results in increased oxidation of MECP2 mRNA (PMID 32699268)
- [Acrolein co-treated with methacrylaldehyde co-treated with alpha-pinene co-treated with Ozone] results in increased expression of MECR mRNA (PMID 32699268)
- [Air Pollutants results in increased abundance of [Acrolein co-treated with methacrylaldehyde co-treated with alpha-pinene co-treated with Ozone]] which results in increased expression of MECR mRNA (PMID 32699268)
- [Acrolein co-treated with methacrylaldehyde co-treated with alpha-pinene co-treated with Ozone] results in increased oxidation of MED22 mRNA (PMID 32699268)
- [Air Pollutants results in increased abundance of [Acrolein co-treated with methacrylaldehyde co-treated with alpha-pinene co-treated with Ozone]] which results in increased oxidation of MED22 mRNA (PMID 32699268)
- [Acrolein co-treated with methacrylaldehyde co-treated with alpha-pinene co-treated with Ozone] results in increased expression of MED23 mRNA (PMID 32699268)
- [Air Pollutants results in increased abundance of [Acrolein co-treated with methacrylaldehyde co-treated with alpha-pinene co-treated with Ozone]] which results in increased expression of MED23 mRNA (PMID 32699268)
- [Acrolein co-treated with methacrylaldehyde co-treated with alpha-pinene co-treated with Ozone] results in increased oxidation of MED29 mRNA (PMID 32699268)
- [Air Pollutants results in increased abundance of [Acrolein co-treated with methacrylaldehyde co-treated with alpha-pinene co-treated with Ozone]] which results in increased oxidation of MED29 mRNA (PMID 32699268)
- [Acrolein co-treated with methacrylaldehyde co-treated with alpha-pinene co-treated with Ozone] results in decreased expression of MEF2A mRNA (PMID 32699268)
- [Air Pollutants results in increased abundance of [Acrolein co-treated with methacrylaldehyde co-treated with alpha-pinene co-treated with Ozone]] which results in decreased expression of MEF2A mRNA (PMID 32699268)
- [Acrolein co-treated with methacrylaldehyde co-treated with alpha-pinene co-treated with Ozone] results in increased oxidation of MEGF8 mRNA (PMID 32699268)
- [Air Pollutants results in increased abundance of [Acrolein co-treated with methacrylaldehyde co-treated with alpha-pinene co-treated with Ozone]] which results in increased oxidation of MEGF8 mRNA (PMID 32699268)
- [Acrolein co-treated with methacrylaldehyde co-treated with alpha-pinene co-treated with Ozone] results in increased oxidation of MEST mRNA (PMID 32699268)
- [Air Pollutants results in increased abundance of [Acrolein co-treated with methacrylaldehyde co-treated with alpha-pinene co-treated with Ozone]] which results in increased oxidation of MEST mRNA (PMID 32699268)
- [Acrolein co-treated with methacrylaldehyde co-treated with alpha-pinene co-treated with Ozone] results in increased oxidation of METTL17 mRNA (PMID 32699268)
